Relations of Homo sapiens EEF1A1P9 in Comparative Toxicogenomics Database, through Pathway Commons

EEF1A1P9 is affected by chloropicrin [PMID 26352163]; methylparaben [PMID 31745603].